microRNA: hsa-miR-218-5p
Species: Homo sapiens
Database: DIANA-TarBase

Experimentally supported targets (199):
UBAP2 CCN1 GNAI2 TTN PILRB IGF2R H1-10 AQP3 EP300 XPO5 NAV3 PPP1R12A SHOC2 IGF2 MFHAS1 TIPARP CDK6 SSR1 VEGFA RPN1 FBXW11 SOD1 GSTO2 HEG1 BPNT2
USP42 JDP2 CPLANE1 NEDD4L FAM3C ANKHD1-EIF4EBP3 RPL32 LOXL2 NAXD ZNF292 EFS GDI1 YWHAZ USP48 C11orf24 ZNF618 OPA1 GRK3 ANKRD17 GDE1 GTPBP10 GRIP1 AHR PEDS1-UBE2V1 STXBP1
ZFAND5 CACNA1C SLC23A2 ARHGEF11 ZNF462 ATL2 SLC7A5 H2AC6 RAB1A CXXC5 ANKRD36C PUM1 SERP1 H2BC11 SRSF4 TERF2 SERINC3 KAT8 UBAP1 ABI3BP SPAG9 CCNT1 SMG1 GAPDH ATP2B4
ZZEF1 SPTBN1 TUBB2A FASTKD5 KIAA0040 EEF2 SREK1 APOL6 COPS3 SLC5A3 UBE2H MARCHF7 GPATCH2L USP9X HSP90AA1 RPL5 SFRP2 CITED2 LMTK2 PHLDA1 ITM2C CLASP1 USP22 ZHX1 H4C5
RMDN3 OSBPL9 CA2 UBE2G1 DNALI1 CDK12 RICTOR ASH1L SEC61A1 S100A11 UBE2Z TM4SF4 STAG1 EID3 FOSL1 ADNP GSPT1 ARIH1 AP1G1 ZXDB MYD88 POLR2A AHCYL1 FTH1 PALS2
MMP14 PRKDC TAOK1 ARF6 UNC13B MYO18A TNRC6B HMGB2 ASCC3 HYCC2 ARL4C PABPC1 CCNI ELL2 SPRED2 PCM1 NSMF OSMR AOX1 GATC CHD6 CEBPB HSP90B1 MYH9 PPP2CB
TTC21B PDSS2 EFR3A AZIN1 JARID2 ANKRD50 PDIA4 PLXND1 NCOA4 MAP4 PPP4R4 OSER1 TPM4 HEBP1 MRPL39 MFAP3 DYRK3 ETS1 GOLGA4 SLC7A2 STT3B CNOT7 GEM PRR12 MED13L
TMEM167A RB1CC1 PLAGL2 MAN2A1 CORO1C AFF1 AGFG1 DDX17 PKP4 SNAI2 LSM3 STAT3 MARCKS FAR1 STC2 RNF24 FAM114A1 CILK1 CDKN1B PLEC GP2 NCAPD2 GNAI3 FNBP1
